NR1I3 (nuclear receptor subfamily 1, group I, member 3)
Signalling relations curated in SPIKE. Organism: Homo sapiens.

Downstream: NR1I3 inhibits (-) Foxos by physical interaction, acting on FOXO1 [van der Vos 2008, PMID 18391971]
Interacts with: CHD9 (Y2H) [PMID 17145710]